Organism: Homo sapiens

Regulation collected from pathway and interaction resources:
- BMPR1B (Bone morphogenetic protein receptor type-1B) acts on [this gene product] [HPRD, PhosphoPoint; PMID 15761153]
- RPS27A+UBA1 complex activates [this gene product] [SIGNOR; PMID 34199813]
- RPS27A+UBA6 complex activates [this gene product] [SIGNOR; PMID 34199813]
- TGFBR1 (TGF-beta receptor type-1) acts on [this gene product] [HPRD, PhosphoPoint; PMID 15761153]
- UBA1+UBA52 complex activates [this gene product] [SIGNOR; PMID 34199813]
- UBA1+UBB complex activates [this gene product] [SIGNOR; PMID 34199813]
- UBA1+UBC complex activates [this gene product] [SIGNOR; PMID 34199813]
- UBA52+UBA6 complex activates [this gene product] [SIGNOR; PMID 34199813]
- UBA6+UBB complex activates [this gene product] [SIGNOR; PMID 34199813]
- UBA6+UBC complex activates [this gene product] [SIGNOR; PMID 34199813]
- Binding partners, no direction known: LPL [HPRD, SPIKE; PMID 16169070]; PLEKHF2 [HPRD, HuRI, IntAct, SPIKE; PMID 16189514, 32296183, 17145710]; UBA1 [BioGRID, HINT; PMID 25768649, 27425610, 36758106]; UBA6 [BioGRID, HINT, Lit-BM-17; PMID 24528925, 35970836, 17597759, 19250909, 20975683, 22427669, 27569286, 31575873, 36758106]; UBD [HINT, Lit-BM-17; PMID 20975683, 24528925, 30718280]

Intercellular roles and location: intracellular

Target: UBE2Z
Identifier: Q9H832
Protein name: Ubiquitin-conjugating enzyme E2 Z